STX16: pathway-derived functional interactions
Reactome functional interaction network. Organism: Homo sapiens.

STX16 is acted on by [activation] RAB43.
STX16 is functionally linked, without direction, to [same complex, shared input] ARFRP1, ARL1, COG1, COG2, COG3, COG4, COG5, COG6, COG7, COG8, GCC1, GCC2, GOLGA1, GOLGA4, IGF2R, M6PR, NAPA, NSF, RAB6A, RAB9A, RABEPK, RGP1, RIC1, SYS1, TMF1, VAMP3, VAMP4, VPS51, VPS52, VPS53, VPS54.
STX16 is functionally linked, without direction, to [same complex] STX10, STX6, VTI1A.